Pathway figure: Complexes involved in translation, degradation and post translational modification in yeast
Paper: Detecting coordinated regulation of multi-protein complexes using logic analysis of gene expression. Einat Sprinzak, et al. BMC Syst Biol. 2009;3:115-115. PMC2804736, F4
Text mining of the figure suggests these Homo sapiens genes: DESI1, SLC35G1, ERVK-9, ERVK-11, ERVK-19, RORC, PSMA1, PSMA2, PSMA3, PSMA4, PSMA5, PSMA6, PSMA7, PSMA8, PSMB1, PSMB10, PSMB2, PSMB3, PSMB4, PSMB5, PSMB6, PSMB7, PSMB8, PSMB9, PSMC1, PSMC2, PSMC3, PSMC4, PSMC5, PSMC6, PSMD1, PSMD10, PSMD11, PSMD12, PSMD13, PSMD14, PSMD2, PSMD3, PSMD4, PSMD5, PSMD6, PSMD7, PSMD8, PSMD9, PSME1, PSME2, PSME3, PSMF1, SEM1, USP5, SPTBN1, EIF2B1, EIF2B4, EIF2B3, EIF2B2, EIF2B5, EIF2S2

Caption: Complexes involved in translation, degradation and post translational modification in yeast. Schematic representation of different multi-protein complexes involved in processes related to translation, which were identified in several triplets of complexes predicted to be coordinately regulated. RNA polymerase I and III complexes are part of the transcriptional machinery that transcribe the ribosome precursors, 35S and 5S, that after proper processing form the ribosome subunits (40S and 60S) []. The Processome is involved in ribosome processing and maturation, as is the 20S Proteasome []. The eIF2B (eukaryotic initiation factor 2B) complex is required for protein translation initiation and its regulation []. Protein translation initiation is the first step in protein synthesis and precedes the elongation and termination steps to complete polypeptide production. Another complex in this pathway is Aut2/Aut7, authophagy related complex which is active in the cytoplasm and responsible for degradation during environmental changes [,]. The M-POL II, mannosyltransferase II is the third complex enzyme in "mannan" modification of N-linked glycan processing in the Golgi apparatus. The two processes of translation and authophagy are both known to be mediated by the TOR complex [,].
